Koduru2022 - Lactococcus lactis subsp. cremoris NZ9000 (BioModels MODEL2210190009): Glutathione metabolism
Organism: Lactococcus cremoris subsp. cremoris NZ9000
3 reactions and 4 genes.

1. glutathione peroxidase, EC 1.11.1.9
   2 Reduced_glutathione + Hydrogen_peroxide -> Oxidized_glutathione + 2 H2O  (cytoplasm)
   Genes: COBRAProtein295

2. glutathione disulfide reductase, EC 1.8.1.7
   2 Reduced_glutathione + NADP+ <-> Oxidized_glutathione + H + Nicotinamide adenine dinucleotide phosphate reduced  (cytoplasm)
   Genes: COBRAProtein296

3. alanyl aminopeptidase (cys-gly), EC 3.4.11.2
   Cys-Gly + H2O -> L_Cysteine + Glycine  (cytoplasm)
   Genes: COBRAProtein587 or COBRAProtein588